Bone morphogenetic protein 8B (gene BMP8B, UniProt P34820, HMDBP07473, locus 1p35-p32); also called BMP-8, BMP-8B, OP-2, Osteogenic protein 2

Organism: Homo sapiens
Location: Secreted
General function: Involved in growth factor activity
Specific function: Induces cartilage and bone formation. May be the osteoinductive factor responsible for the phenomenon of epithelial osteogenesis. Plays a role in calcium regulation and bone homeostasis
Domains: TGF_beta (PF00019), TGFb_propeptide (PF00688)

Associated metabolites:
Calcium

Gene Ontology:
Component: extracellular region
Function: growth factor activity; binding; receptor binding; protein binding
Process: growth

References:
PMID 16710414, PMID 1460021